# yneA to ynzC operon

Organism: Bacillus subtilis 168
Source: SubtiWiki

Genes in order:
1. yneA (BSU_17860): checkpoint enforcement protein
2. yneB (BSU_17870): unknown
3. ynzC (BSU_17880): unknown

Repressed by: lexA
